Reaction: Reduced acceptor + NH4(+) + propanal = propylamine + Acceptor + H2O
Not balanced or not checked.
Compounds:
- Reduced acceptor (MNXM1102420; sabiorkM:3063)
- NH4(+) (MNXM729302; chebi:28938), H4N, charge 1, SMILES [H][N+]([H])([H])[H]
- propanal (MNXM821; chebi:17153), C3H6O, charge 0, SMILES CCC=O
- propylamine (MNXM78246; chebi:566825), C3H10N, charge 1, SMILES CCC[NH3+]
- Acceptor (MNXM8975; keggC:C00028)
- H2O (WATER; mnx:WATER), H2O, charge 0, SMILES [H]O[H]

The same reaction in each source database:
- SABIO-RK: H2O + Acceptor + Propylamine = NH3 + Propanal + Reduced acceptor

Names: methylamine dehydrogenase (amicyanin)
EC numbers: 1.4.9.1 (methylamine dehydrogenase (amicyanin))
Source identifiers: SABIO-RK 7981
MetaNetX MNXR133603
